Category: Squamous cell carcinomas
Organism: Homo sapiens
Source: UniProt tissue, tissue

Members (5):
- CDK6, MAP7, MSLN, PPIL2, PTK6